The Plant Thionine (PT) Family (TC 1.C.44)
==========================================

Transporter Classification Database family. Class 1: Channels/Pores; subclass 1.C: Pore-Forming Toxins (Proteins and Peptides).

Most mature plant thionins are 45-47aas in length, but their precursors are larger (70-80aas). There are two subgroups, the 8 cysteine (4 disulfide bridge) and the six cysteine (3 disulfide bridge) thionins. Thionin sequences are highly divergent, and only the six cysteines at positions 3, 4, 10, 27, 33 and 41 as well as an arginine at position 10 and an aromatic residue at position 13 are well conserved. Three-dimensional analyses reveal a very similar fold for all thionins (an L shape with the long arm formed by two antiparallel α-helices and the short arm by two antiparallel β-strands). There amphipathic structures inhibit the growth of bacteria and fungi. They form pores in the membranes of these cells as well as of yeast, animal cells and plant protoplasts. Ions transported include H+, Ca2+, K+, and H2PO4-. Organic substances (amino acids, nucleobases, sugars) are also released via these channels.

The generalized transport reaction is:

small molecules (in) small molecules (out)